Organism: Homo sapiens
Source: UniProt family, subfamily

Members (8):
- PPIA, PPIAL4A, PPIAL4C, PPIAL4D, PPIAL4E, PPIAL4F, PPIAL4G, PPIAL4H

Category: PPIase A